Operon: lmrA to lmrB operon
Species: Bacillus subtilis 168
Database: SubtiWiki

Genes in order:
1. lmrA (BSU_02680): transcriptional regulator
2. lmrB (BSU_02670): lincomycin-resistance protein

Repressed by: lmrA
Sigma factor: sigA
